precorrin 8X 11,12-methylmutase
KEGG reaction R05177

Equation:
Precorrin 8X <=> Hydrogenobyrinate

Compounds:
- Hydrogenobyrinate (C06399, C45H60N4O14)
- Precorrin 8X (C06408, C45H60N4O14)

Substrate-product pairs:
- Hydrogenobyrinate / Precorrin 8X (RC01292)

Pathways:
- Porphyrin metabolism (map00860)
- Metabolic pathways (map01100)
- Biosynthesis of cofactors (map01240)

Modules:
- Cobalamin biosynthesis, aerobic, uroporphyrinogen III => precorrin 2 => cobyrinate a,c-diamide (M00925)

Enzymes:
- precorrin-8X methylmutase (EC 5.4.99.61)

Orthologs:
- precorrin-8X/cobalt-precorrin-8 methylmutase (cobH-cbiC, K06042)

Cross-references:
- RHEA: 22515
